Reactions and enzymes of one metabolic pathway
1. UDP-N-acetyl-alpha-D-glucosamine + ditrans,octacis-undecaprenyl phosphate = UMP + N-acetyl-alpha-D-glucosaminyl-diphospho-ditrans,octacis-undecaprenol
   enzyme: UDP-N-acetylglucosamine-undecaprenyl-phosphate N-acetylglucosaminephosphotransferase (EC 2.7.8.33) [Escherichia coli K-12 wecA; Bacillus subtilis subsp. subtilis str. 168 tagO]
   note: natural substrates
   ids: KEGG R08856; MetaCyc GLCNACPTRANS-RXN; BRENDA BR49478
2. UDP-N-acetyl-alpha-D-glucosamine + [alpha-D,D-Hep-(1rarr3)]3-alpha-D-Glu-(1rarr3)-[alpha-D-Glu-(1rarr6)]3-alpha-D,D-Hep-(1rarr3)-beta-L-Fuc-(1rarr3)-alpha-D-GlcNAc-diphospho-ditrans,octacis-undecaprenol = alpha-D-GlcNAc-(1rarr2)-[alpha-D,D-Hep-(1rarr3)]3-alpha-D-Glu-(1rarr3)-[alpha-D-Glu-(1rarr6)]3-alpha-D,D-Hep-(1rarr3)-beta-L-Fuc-(1rarr3)-alpha-D-GlcNAc-diphospho-ditrans,octacis-undecaprenol + UDP + H+
   enzyme:  (EC 2.4.1)
   note: natural substrates
   ids: MetaCyc RXN2DNV-26
3. UDP-N-acetyl-alpha-D-glucosamine + beta-D-Gal-(1rarr4)-[alpha-L-Fuc-(1rarr3)]-alpha-D-GlcNAc-(1rarr2)-[alpha-D,D-Hep-(1rarr3)]3-alpha-D-Glu-(1rarr3)-[alpha-D-Glu-(1rarr6)]3-alpha-D,D-Hep-(1rarr3)-beta-L-Fuc-(1rarr3)-alpha-D-GlcNAc-diphospho-ditrans,octacis-undecaprenol = alpha-D-GlcNAc-(1rarr2)-beta-D-Gal-(1rarr4)-[alpha-L-Fuc-(1rarr3)]-alpha-D-GlcNAc-(1rarr2)-[alpha-D,D-Hep-(1rarr3)]3-alpha-D-Glu-(1rarr3)-[alpha-D-Glu-(1rarr6)]3-alpha-D,D-Hep-(1rarr3)-beta-L-Fuc-(1rarr3)-alpha-D-GlcNAc-diphospho-ditrans,octacis-undecaprenol + UDP + H+
   enzyme:  (EC 2.4.1)
   note: natural substrates
   ids: MetaCyc RXN2DNV-29
4. UDP-N-acetyl-alpha-D-glucosamine + {beta-D-Gal-(1rarr4)-[alpha-L-Fuc-(1rarr3)]-alpha-D-GlcNAc-(1rarr2)}2-[alpha-D,D-Hep-(1rarr3)]3-alpha-D-Glu-(1rarr3)-[alpha-D-Glu-(1rarr6)]3-alpha-D,D-Hep-(1rarr3)-beta-L-Fuc-(1rarr3)-alpha-D-GlcNAc-diphospho-ditrans,octacis-undecaprenol = beta-D-GlcNAc-(1rarr3)-{beta-D-Gal-(1rarr4)-[alpha-L-Fuc-(1rarr3)]-alpha-D-GlcNAc-(1rarr2)}2-[alpha-D,D-Hep-(1rarr3)]3-alpha-D-Glu-(1rarr3)-[alpha-D-Glu-(1rarr6)]3-alpha-D,D-Hep-(1rarr3)-beta-L-Fuc-(1rarr3)-alpha-D-GlcNAc-diphospho-ditrans,octacis-undecaprenol + UDP + H+
   enzyme:  (EC 2.4.1)
   note: natural substrates
   ids: MetaCyc RXN2DNV-32
5. GDP-beta-L-fucose + alpha-D-GlcNAc-PP-Und = beta-L-Fuc-(1rarr3)-alpha-D-GlcNAc-PP-Und + GDP + H+
   enzyme:  (EC 2.4.1)
   note: natural substrates
   ids: MetaCyc RXN-22579
6. GDP-beta-L-fucose + beta-D-Gal-(1rarr4)-alpha-D-GlcNAc-(1rarr2)-[alpha-D,D-Hep-(1rarr3)]3-alpha-D-Glu-(1rarr3)-[alpha-D-Glu-(1rarr6)]3-alpha-D,D-Hep-(1rarr3)-beta-L-Fuc-(1rarr3)-alpha-D-GlcNAc-diphospho-ditrans,octacis-undecaprenol = beta-D-Gal-(1rarr4)-[alpha-L-Fuc-(1rarr3)]-alpha-D-GlcNAc-(1rarr2)-[alpha-D,D-Hep-(1rarr3)]3-alpha-D-Glu-(1rarr3)-[alpha-D-Glu-(1rarr6)]3-alpha-D,D-Hep-(1rarr3)-beta-L-Fuc-(1rarr3)-alpha-D-GlcNAc-diphospho-ditrans,octacis-undecaprenol + H+ + GDP
   enzyme: 4-galactosyl-N-acetylglucosaminide 3-alpha-L-fucosyltransferase (EC 2.4.1.152) [Homo sapiens FUT3, FUT4, FUT5, FUT6, FUT9; Mus musculus Fut4, Fut9]
   note: natural substrates
   ids: MetaCyc RXN2DNV-28
7. GDP-beta-L-fucose + beta-D-Gal-(1rarr4)-alpha-D-GlcNAc-(1rarr2)-beta-D-Gal-(1rarr4)-[alpha-L-Fuc-(1rarr3)]-alpha-D-GlcNAc-(1rarr2)-[alpha-D,D-Hep-(1rarr3)]3-alpha-D-Glu-(1rarr3)-[alpha-D-Glu-(1rarr6)]3-alpha-D,D-Hep-(1rarr3)-beta-L-Fuc-(1rarr3)-alpha-D-GlcNAc-diphospho-ditrans,octacis-undecaprenol = {beta-D-Gal-(1rarr4)-[alpha-L-Fuc-(1rarr3)]-alpha-D-GlcNAc-(1rarr2)}2-[alpha-D,D-Hep-(1rarr3)]3-alpha-D-Glu-(1rarr3)-[alpha-D-Glu-(1rarr6)]3-alpha-D,D-Hep-(1rarr3)-beta-L-Fuc-(1rarr3)-alpha-D-GlcNAc-diphospho-ditrans,octacis-undecaprenol + H+ + GDP
   enzyme: 4-galactosyl-N-acetylglucosaminide 3-alpha-L-fucosyltransferase (EC 2.4.1.152) [Homo sapiens FUT3, FUT4, FUT5, FUT6, FUT9; Mus musculus Fut4, Fut9]
   note: natural substrates
   ids: MetaCyc RXN2DNV-31
8. GDP-beta-L-fucose + beta-D-Gal-(1rarr4)-beta-D-GlcNAc-(1rarr3)-{beta-D-Gal-(1rarr4)-[alpha-L-Fuc-(1rarr3)]-alpha-D-GlcNAc-(1rarr2)}2-[alpha-D,D-Hep-(1rarr3)]3-alpha-D-Glu-(1rarr3)-[alpha-D-Glu-(1rarr6)]3-alpha-D,D-Hep-(1rarr3)-beta-L-Fuc-(1rarr3)-alpha-D-GlcNAc-diphospho-ditrans,octacis-undecaprenol = beta-D-Gal-(1rarr4)-[alpha-L-Fuc-(1rarr3)]-beta-D-GlcNAc-(1rarr3)-{beta-D-Gal-(1rarr4)-[alpha-L-Fuc-(1rarr3)]-alpha-D-GlcNAc-(1rarr2)}2-[alpha-D,D-Hep-(1rarr3)]3-alpha-D-Glu-(1rarr3)-[alpha-D-Glu-(1rarr6)]3-alpha-D,D-Hep-(1rarr3)-beta-L-Fuc-(1rarr3)-alpha-D-GlcNAc-diphospho-ditrans,octacis-undecaprenol + H+ + GDP
   enzyme: 4-galactosyl-N-acetylglucosaminide 3-alpha-L-fucosyltransferase (EC 2.4.1.152) [Homo sapiens FUT3, FUT4, FUT5, FUT6, FUT9; Mus musculus Fut4, Fut9]
   note: natural substrates
   ids: MetaCyc RXN2DNV-34
9. GDP-beta-L-fucose + beta-D-Gal-(1rarr4)-[alpha-L-Fuc-(1rarr3)]-beta-D-GlcNAc-(1rarr3)-{beta-D-Gal-(1rarr4)-[alpha-L-Fuc-(1rarr3)]-alpha-D-GlcNAc-(1rarr2)}2-[alpha-D,D-Hep-(1rarr3)]3-alpha-D-Glu-(1rarr3)-[alpha-D-Glu-(1rarr6)]3-alpha-D,D-Hep-(1rarr3)-beta-L-Fuc-(1rarr3)-alpha-D-GlcNAc-diphospho-ditrans,octacis-undecaprenol = Helicobacter pylori O-antigen + H+ + GDP
   enzyme: type 2 galactoside alpha-(1,2)-fucosyltransferase (EC 2.4.1.344) [Homo sapiens FUT1, FUT2; Mus musculus Fut1, Fut2]
   note: natural substrates, protein
   ids: MetaCyc RXN2DNV-35
10. ADP-D-glycero-beta-D-manno-heptose + beta-L-Fuc-(1rarr3)-alpha-D-GlcNAc-PP-Und = alpha-D,D-Hep-(1rarr3)-beta-L-Fuc-(1rarr3)-alpha-D-GlcNAc-diphospho-ditrans,octacis-undecaprenol + ADP + H+
   enzyme:  (EC 2.4.1)
   note: natural substrates
   ids: MetaCyc RXN2DNV-18
11. ADP-D-glycero-beta-D-manno-heptose + alpha-D-Glu-(1rarr3)-[alpha-D-Glu-(1rarr6)]3-alpha-D,D-Hep-(1rarr3)-beta-L-Fuc-(1rarr3)-alpha-D-GlcNAc-diphospho-ditrans,octacis-undecaprenol = alpha-D,D-Hep-(1rarr3)-alpha-D-Glu-(1rarr3)-[alpha-D-Glu-(1rarr6)]3-alpha-D,D-Hep-(1rarr3)-beta-L-Fuc-(1rarr3)-alpha-D-GlcNAc-diphospho-ditrans,octacis-undecaprenol + ADP + H+
   enzyme:  (EC 2.4.1)
   note: natural substrates
   ids: MetaCyc RXN2DNV-23
12. ADP-D-glycero-beta-D-manno-heptose + alpha-D,D-Hep-(1rarr3)-alpha-D-Glu-(1rarr3)-[alpha-D-Glu-(1rarr6)]3-alpha-D,D-Hep-(1rarr3)-beta-L-Fuc-(1rarr3)-alpha-D-GlcNAc-diphospho-ditrans,octacis-undecaprenol = [alpha-D,D-Hep-(1rarr3)]2-alpha-D-Glu-(1rarr3)-[alpha-D-Glu-(1rarr6)]3-alpha-D,D-Hep-(1rarr3)-beta-L-Fuc-(1rarr3)-alpha-D-GlcNAc-diphospho-ditrans,octacis-undecaprenol + ADP + H+
   enzyme:  (EC 2.4.1)
   note: natural substrates
   ids: MetaCyc RXN2DNV-24
13. ADP-D-glycero-beta-D-manno-heptose + [alpha-D,D-Hep-(1rarr3)]2-alpha-D-Glu-(1rarr3)-[alpha-D-Glu-(1rarr6)]3-alpha-D,D-Hep-(1rarr3)-beta-L-Fuc-(1rarr3)-alpha-D-GlcNAc-diphospho-ditrans,octacis-undecaprenol = [alpha-D,D-Hep-(1rarr3)]3-alpha-D-Glu-(1rarr3)-[alpha-D-Glu-(1rarr6)]3-alpha-D,D-Hep-(1rarr3)-beta-L-Fuc-(1rarr3)-alpha-D-GlcNAc-diphospho-ditrans,octacis-undecaprenol + ADP + H+
   enzyme:  (EC 2.4.1)
   note: natural substrates
   ids: MetaCyc RXN2DNV-25
14. UDP-alpha-D-glucose + alpha-D-Glu-(1rarr6)-alpha-D,D-Hep-(1rarr3)-beta-L-Fuc-(1rarr3)-alpha-D-GlcNAc-diphospho-ditrans,octacis-undecaprenol = [alpha-D-Glu-(1rarr6)]2-alpha-D,D-Hep-(1rarr3)-beta-L-Fuc-(1rarr3)-alpha-D-GlcNAc-diphospho-ditrans,octacis-undecaprenol + UDP + H+
   enzyme:  (EC 2.4.1)
   note: natural substrates
   ids: MetaCyc RXN2DNV-19
15. UDP-alpha-D-glucose + [alpha-D-Glu-(1rarr6)]2-alpha-D,D-Hep-(1rarr3)-beta-L-Fuc-(1rarr3)-alpha-D-GlcNAc-diphospho-ditrans,octacis-undecaprenol = [alpha-D-Glu-(1rarr6)]3-alpha-D,D-Hep-(1rarr3)-beta-L-Fuc-(1rarr3)-alpha-D-GlcNAc-diphospho-ditrans,octacis-undecaprenol + UDP + H+
   enzyme:  (EC 2.4.1)
   note: natural substrates
   ids: MetaCyc RXN2DNV-20
16. UDP-alpha-D-glucose + alpha-D,D-Hep-(1rarr3)-beta-L-Fuc-(1rarr3)-alpha-D-GlcNAc-diphospho-ditrans,octacis-undecaprenol = alpha-D-Glu-(1rarr6)-alpha-D,D-Hep-(1rarr3)-beta-L-Fuc-(1rarr3)-alpha-D-GlcNAc-diphospho-ditrans,octacis-undecaprenol + UDP + H+
   enzyme:  (EC 2.4.1)
   note: natural substrates
   ids: MetaCyc RXN2DNV-21
17. UDP-alpha-D-glucose + [alpha-D-Glu-(1rarr6)]3-alpha-D,D-Hep-(1rarr3)-beta-L-Fuc-(1rarr3)-alpha-D-GlcNAc-diphospho-ditrans,octacis-undecaprenol = alpha-D-Glu-(1rarr3)-[alpha-D-Glu-(1rarr6)]3-alpha-D,D-Hep-(1rarr3)-beta-L-Fuc-(1rarr3)-alpha-D-GlcNAc-diphospho-ditrans,octacis-undecaprenol + UDP + H+
   enzyme:  (EC 2.4.1)
   note: natural substrates
   ids: MetaCyc RXN2DNV-22
18. UDP-alpha-D-galactose + alpha-D-GlcNAc-(1rarr2)-[alpha-D,D-Hep-(1rarr3)]3-alpha-D-Glu-(1rarr3)-[alpha-D-Glu-(1rarr6)]3-alpha-D,D-Hep-(1rarr3)-beta-L-Fuc-(1rarr3)-alpha-D-GlcNAc-diphospho-ditrans,octacis-undecaprenol = beta-D-Gal-(1rarr4)-alpha-D-GlcNAc-(1rarr2)-[alpha-D,D-Hep-(1rarr3)]3-alpha-D-Glu-(1rarr3)-[alpha-D-Glu-(1rarr6)]3-alpha-D,D-Hep-(1rarr3)-beta-L-Fuc-(1rarr3)-alpha-D-GlcNAc-diphospho-ditrans,octacis-undecaprenol + H+ + UDP
   enzyme: beta-N-acetylglucosaminylglycopeptide beta-1,4-galactosyltransferase (EC 2.4.1.38) [Homo sapiens B4GALT1, B4GALT2, B4GALT3; Mus musculus B4galt1, B4galt2, B4galt3]
   note: natural substrates
   ids: MetaCyc RXN2DNV-27
19. UDP-alpha-D-galactose + alpha-D-GlcNAc-(1rarr2)-beta-D-Gal-(1rarr4)-[alpha-L-Fuc-(1rarr3)]-alpha-D-GlcNAc-(1rarr2)-[alpha-D,D-Hep-(1rarr3)]3-alpha-D-Glu-(1rarr3)-[alpha-D-Glu-(1rarr6)]3-alpha-D,D-Hep-(1rarr3)-beta-L-Fuc-(1rarr3)-alpha-D-GlcNAc-diphospho-ditrans,octacis-undecaprenol = beta-D-Gal-(1rarr4)-alpha-D-GlcNAc-(1rarr2)-beta-D-Gal-(1rarr4)-[alpha-L-Fuc-(1rarr3)]-alpha-D-GlcNAc-(1rarr2)-[alpha-D,D-Hep-(1rarr3)]3-alpha-D-Glu-(1rarr3)-[alpha-D-Glu-(1rarr6)]3-alpha-D,D-Hep-(1rarr3)-beta-L-Fuc-(1rarr3)-alpha-D-GlcNAc-diphospho-ditrans,octacis-undecaprenol + H+ + UDP
   enzyme: beta-N-acetylglucosaminylglycopeptide beta-1,4-galactosyltransferase (EC 2.4.1.38) [Homo sapiens B4GALT1, B4GALT2, B4GALT3; Mus musculus B4galt1, B4galt2, B4galt3]
   note: natural substrates
   ids: MetaCyc RXN2DNV-30
20. UDP-alpha-D-galactose + beta-D-GlcNAc-(1rarr3)-{beta-D-Gal-(1rarr4)-[alpha-L-Fuc-(1rarr3)]-alpha-D-GlcNAc-(1rarr2)}2-[alpha-D,D-Hep-(1rarr3)]3-alpha-D-Glu-(1rarr3)-[alpha-D-Glu-(1rarr6)]3-alpha-D,D-Hep-(1rarr3)-beta-L-Fuc-(1rarr3)-alpha-D-GlcNAc-diphospho-ditrans,octacis-undecaprenol = beta-D-Gal-(1rarr4)-beta-D-GlcNAc-(1rarr3)-{beta-D-Gal-(1rarr4)-[alpha-L-Fuc-(1rarr3)]-alpha-D-GlcNAc-(1rarr2)}2-[alpha-D,D-Hep-(1rarr3)]3-alpha-D-Glu-(1rarr3)-[alpha-D-Glu-(1rarr6)]3-alpha-D,D-Hep-(1rarr3)-beta-L-Fuc-(1rarr3)-alpha-D-GlcNAc-diphospho-ditrans,octacis-undecaprenol + H+ + UDP
   enzyme: beta-N-acetylglucosaminylglycopeptide beta-1,4-galactosyltransferase (EC 2.4.1.38) [Homo sapiens B4GALT1, B4GALT2, B4GALT3; Mus musculus B4galt1, B4galt2, B4galt3]
   note: natural substrates
   ids: MetaCyc RXN2DNV-33
21. Helicobacter pylori O-antigen + ATP + H2O = Helicobacter pylori O-antigen + ADP + phosphate + H+
   enzyme:  (EC 7.5.2)
   note: natural substrates, protein
   ids: MetaCyc TRANS-RXN2DNV-128
Gene names in square brackets are Swiss-Prot proteins with that EC number.

Pathway: H. pylori 26695 O-antigen biosynthesis (MetaCyc pathway; reactions matched in BKMS-react)